jasmonoyl-amino acid conjugates biosynthesis II (MetaCyc pathway)

6 reactions in ModelSEED biochemistry, ordered through shared intermediates.

1. ATP + L-Isoleucine + Jasmonate <=> PPi + AMP + H+ + (-)-Jasmonoyl-L-isoleucine
  RXN-10435.c, rxn20909; EC 6.3.-.-
2. ATP + L-Glutamine + Jasmonic-Acids <=> PPi + AMP + H+ + Jasmonoyl-Glutamines
  RXN-10449.c, rxn20922; EC 6.3.-.-
3. ATP + L-Isoleucine + Jasmonic-Acids <=> PPi + AMP + H+ + Jasmonoyl-Isoleucines
  RXN-10455.c, rxn20928; EC 6.3.-.-
4. ATP + L-Valine + Jasmonic-Acids <=> PPi + AMP + H+ + Jasmonoyl-Valines
  RXN-10457.c, rxn20931; EC 6.3.-.-
5. ATP + L-Leucine + Jasmonic-Acids <=> PPi + AMP + H+ + Jasmonoyl-Leucines
  RXN-10459.c, rxn20932; EC 6.3.-.-
6. ATP + L-Isoleucine + (+)-7-Isojasmonic acid <=> PPi + AMP + H+ + (+)-7-iso-JA-L-Ile
  RXN-10455.c.metaexp.CPD-11259_CPD-731, rxn37022; EC 6.3.-.-

Classes: Jasmonate Biosynthesis; Plant Hormone Biosynthesis; Hormone Biosynthesis

Contained in: superpathway of jasmonoyl-amino acid conjugates biosynthesis